MNXR194921: phosphoenolpyruvate--glycerone phosphotransferase

Reaction: DhaK (MNXM1137279) + L-erythrose (MNXM1364067) + dihydroxyacetone (MNXM460) = Enzyme-ligand complex (MNXM162296)
Not balanced or not checked.
EC numbers: 2.7.1.121 (phosphoenolpyruvate--glycerone phosphotransferase)

The same reaction in each source database:
- SABIO-RK 15482: Dihydroxyacetone + Erythrose + DhaK = Enzyme-ligand complex
